MNXR95131: Alpha 1,4-N-acetylglucosaminyltransferase, Golgi apparatus

Reaction: UDP + GlcNAc-alpha-1,4-Core 2 = UDP-N-acetyl-alpha-D-glucosamine + Core2
Not balanced or not checked.
Compounds:
- UDP (MNXM1102128; chebi:58223), C9H11N2O12P2, charge -3, SMILES O=C1C=CN([C@@H]2O[C@H](COP(=O)([O-])OP(=O)([O-])[O-])[C@@H](O)[C@H]2O)C(=O)N1
- GlcNAc-alpha-1,4-Core 2 (MNXM18092; biggM:gncore2)
- UDP-N-acetyl-alpha-D-glucosamine (MNXM1104529; chebi:57705), C17H25N3O17P2, charge -2, SMILES CC(=O)N[C@H]1[C@@H](OP(=O)([O-])OP(=O)([O-])OC[C@H]2O[C@@H](N3C=CC(=O)NC3=O)[C@H](O)[C@@H]2O)O[C@H](CO)[C@@H](O)[C@@H]1O
- Core2 (MNXM1104657; biggM:core2), C22H37N2O15*, charge 0, SMILES [*]C1O[C@H](CO[C@@H]2O[C@H](CO)[C@@H](O)[C@H](O)[C@H]2NC(C)=O)[C@H](O)[C@H](O[C@@H]2O[C@H](CO)[C@H](O)[C@H](O)[C@H]2O)[C@H]1NC(C)=O

The same reaction in each source database:
- BiGG A4GNT2g (Alpha 1,4-N-acetylglucosaminyltransferase, Golgi apparatus): H+ + GlcNAc-alpha-1,4-Core 2 + UDP C9H11N2O12P2 = Core2 g + UDP-N-acetyl-D-glucosamine
